duramycin biosynthetic gene cluster from Streptomyces cinnamoneus (MIBiG BGC0001579)

Organism: Streptomyces cinnamoneus (NCBI taxon 53446)
Biosynthetic class: ribosomal, RiPP (RiPP type Lanthipeptide)
Locus: NZ_MOEP01000024.1, positions 85466-94303. Evidence linking the locus to the compound: Enzymatic assays; Heterologous expression; Gene expression correlated with compound production
Annotation: completeness partial, quality questionable.

Compounds
duramycin: C89H125N23O25S3, 2011.8379 Da; SMILES C[C@@H]1[C@H]2C(=O)N[C@H](C(=O)N[C@H](C(=O)N[C@H]3CSC[C@H]4C(=O)N[C@@H](CS1)C(=O)N[C@@H](CNCCCC[C@H](NC(=O)[C@H]([C@H](SC[C@@H](C(=O)N[C@H](C(=O)N[C@H](C(=O)N4)CCC(=O)N)CCCCN)N)C)NC(=O)[C@@H](NC(=O)CNC(=O)[C@@H](NC3=O)[C@H](C(=O)O)O)CC(=O)N)C(=O)O)C(=O)N[C@H](C(=O)NCC(=O)N5CCC[C@H]5C(=O)N[C@H](C(=O)N2)CC6=CC=CC=C6)CC7=CC=CC=C7)C(C)C)CC8=CC=CC=C8; bioactivity: antibacterial

WP_071964624.1 may be hypothetical resistance gene based on its similarity to cinorf10.Streptoverticillium griseoverticillatum PA-48009 may also contain a duramycin-producing BGC based on reported isolation data (PMID: 2272918), however, no genomic data is avaliable mainly due to incomplete genome sequence.

Genes, in cluster order
BLK03_RS04550 (WP_071962205.1; 119 aa, + strand): installing (2S,9S)-lysinoalanine. role: scaffold biosynthesis (shown by activity assay)
BLK03_RS04555 (WP_071962206.1; 77 aa, + strand): precursor peptide. role: precursor biosynthesis (shown by other in vivo study)
BLK03_RS04560 (WP_071962207.1; 1083 aa, + strand): type 2 lantipeptide synthetase LanM. role: scaffold biosynthesis (shown by other in vivo study); domains DUF4135, LANC_like
BLK03_RS04565 (WP_071962208.1; 327 aa, + strand): Nif11-like leader peptide family natural product precursor
BLK03_RS04570 (WP_079273648.1; 352 aa, + strand): ATP-binding cassette domain-containing protein. predicted role: transport
BLK03_RS04575 (WP_071962209.1; 290 aa, + strand): ABC transporter permease. predicted role: transport
BLK03_RS04580 (WP_071962210.1; 340 aa, + strand): CinY protein
BLK03_RS04585 (WP_071962211.1; 208 aa, - strand): YigZ family protein

References: PMID 27864176, PMID 30177849